Curated chemical-gene interactions, Comparative Toxicogenomics Database
Organism: Tetronarce californica

The compound results in decreased activity of protein:
- ACHE (PMID 31226285)

Compound: phenylsulfonylfluoride (MeSH C056032)
